Possible Homo sapiens genes, matched automatically to the figure's text: EGFR, APC, GER

Caption: Some putative molecular mechanisms that underlie the antineoplastic activity of mesalazine. Mesalazine inhibits COX-2, thereby blocking synthesis of PGH2, an intermediate that is metabolized into various prostaglandins, including PGE2. PGE2 binds to its cell surface cognate receptors (EP1-4) and sustains various functions of tumor cells, including proliferation, survival, angiogenesis and invasion. These are mediated through the transactivation of EGFR or activation of other intracellular pathways. The antineoplastic effects of mesalazine rely also on its ability to inhibit Wnt/β-catenin, through inactivation of PP2A (and downstream down-regulation of β-catenin), and EGFR pathways. Moreover, mesalazine activates PPAR-γ, thus leading to inactivation of the Wnt/β-catenin pathway and down-regulation of COX-2.
Paper: Molecular basis of the potential of mesalazine to prevent colorectal cancer. Carmine Stolfi, et al. World J Gastroenterol. 2008 Jul 28;14(28):4434-4439. PMC2731267, Figure 1
Pathway figure: Some putative molecular mechanisms that underlie the antineoplastic activity of mesalazine
